DTTP biosynthesis in Streptomyces phage phiC31 (Bacteriophage phi-C31)

Class: Pyrimidine metabolism

Member: Probable flavin-dependent thymidylate synthase, gene 16, UniProt Q9ZX92, EC 2.1.1.148
  dUMP + (6R)-5,10-methylene-5,6,7,8-tetrahydrofolate + NADPH + H(+) = dTMP + (6S)-5,6,7,8-tetrahydrofolate + NADP(+) [RHEA:29043]
  Cofactors: FAD
  Function: Catalyzes the reductive methylation of 2'-deoxyuridine-5'-monophosphate (dUMP) to 2'-deoxythymidine-5'-monophosphate (dTMP) while utilizing 5,10-methylenetetrahydrofolate (mTHF) as the methyl donor, and NADPH and FADH(2) as the reductant.
  Evidence for the pathway: by similarity
